2-aminoethylphosphonate degradation I (MetaCyc pathway)

3 reactions in ModelSEED biochemistry, ordered through shared intermediates.

1. Pyruvate + Ciliatine <=> L-Alanine + Phosphonoacetaldehyde
  (2-Aminoethyl)phosphonate:pyruvate aminotransferase, rxn02900; EC 2.6.1.37; dG'0 0.4 +/- 0.0 kcal/mol (openTECR)
2. H2O + Phosphonoacetaldehyde => Phosphate + H+ + Acetaldehyde
  2-Phosphonoacetaldehyde phosphonohydrolase, rxn00537; EC 3.11.1.1
3. NAD + CoA + Acetaldehyde <=> NADH + Acetyl-CoA + H+
  acetaldehyde:NAD+ oxidoreductase (CoA-acetylating), rxn00171; EC 1.2.1.10; dG'0 -4.9 +/- 0.6 kcal/mol (openTECR)

Classes: ; Phosphorus Compound Metabolism; Inorganic Nutrient Metabolism; Degradation/Utilization/Assimilation